MNXR148932: S-Adenosyl-L-methionine:histone-arginine Nw-methyltransferase

Reaction: S-adenosyl-L-homocysteine + Histone N-methyl-L-arginine + 2 H(+) = S-adenosyl-L-methionine + Histone-arginine
Mass and charge balanced.
Compounds:
- S-adenosyl-L-homocysteine (MNXM1102167; chebi:57856), C14H20N6O5S, charge 0, SMILES NC1=NC=NC2=C1N=CN2[C@@H]1O[C@H](CSCC[C@H]([NH3+])C(=O)[O-])[C@@H](O)[C@H]1O
- Histone N-methyl-L-arginine (MNXM148278; chebi:5736), C8H15N5O2*2, charge 0, SMILES [*]NC(=O)[C@H](CCCNC(=N)NC)NC([*])=O
- H(+) (MNXM1; mnx:PROTON), H, charge 1, SMILES [H+]
- S-adenosyl-L-methionine (MNXM1363767; chebi:59789), C15H23N6O5S, charge 1, SMILES C[S+](CC[C@H]([NH3+])C(=O)[O-])C[C@H]1O[C@@H](N2C=NC3=C2N=CN=C3N)[C@H](O)[C@@H]1O
- Histone-arginine (MNXM741516; seedM:cpd12676), C7H14N5O2*2, charge 1, SMILES [*]NC(=O)[C@H](CCCNC(N)=[NH2+])NC([*])=O
EC numbers: 2.1.1.125 (Transferred entry: 2.1.1.319, 2.1.1.320, 2.1.1.321 and 2.1.1.322)

The same reaction in each source database:
- ModelSEED rxn06770 (S-Adenosyl-L-methionine:histone-arginine Nw-methyltransferase; R04718): S-Adenosyl-L-methionine + Histone-arginine = S-Adenosyl-homocysteine + H+ + Histone-N(omega)-methylarginine
